# GATB-GATC-QRSL1 complex

Organism: Homo sapiens
Source: CORUM
Cell line: HeLa cells
Purification: molecular sieving; antisense rna
Reference: PMID 19805282

Subunits (3):
- GATB (glutamyl-tRNA amidotransferase subunit B): Glutamyl-tRNA(Gln) amidotransferase subunit B, mitochondrial; 1 copies
- GATC (glutamyl-tRNA amidotransferase subunit C): Glutamyl-tRNA(Gln) amidotransferase subunit C, mitochondrial; 1 copies
- QRSL1 (glutaminyl-tRNA amidotransferase subunit QRSL1): Glutamyl-tRNA(Gln) amidotransferase subunit A, mitochondrial; 1 copies

Synonyms: GATBA-GATB-GATC complex; GatCAB
Functions: mitochondrion; glutamyl-tRNA aminoacylation; glutaminyl-tRNAGln biosynthesis via transamidation
